MNXR168023: reaction in the MetaNetX namespace

Reaction: NADH + H(+) + 15-oxo-(5S,6R)-dihydroxy-(7E,9E,11Z,13E)-eicosatetraenoate = 15-oxo-(5S,6R)-dihydroxy-(7E,9E,11Z)-eicosatrienoate + NAD(+)
Mass and charge balanced.

The same reaction in each source database:
- Rhea 41592: 15-oxo-(5S,6R)-dihydroxy-(7E,9E,11Z,13E)-eicosatetraenoate + NADH + H(+) = 15-oxo-(5S,6R)-dihydroxy-(7E,9E,11Z)-eicosatrienoate + NAD(+)
